Target: Nav1.7
Class: voltage-gated ion channel
Family: Voltage-gated sodium channels (NaV)
Genes: human SCN9A; mouse Scn9a; rat Scn9a

Ligands:
Approved drug: amorolfine (channel blocker; pIC50 4.0; human; PMID 40090585)
Approved drug: amorolfine (channel blocker; pIC50 5.2; human; PMID 40090585)
Approved drug: cannabidiol (channel blocker; pIC50 5.5-6.7; human; PMID 30219789, 37330538)
Approved drug: lacosamide (channel blocker, antagonist; pIC50 3.7; human; PMID 18378801)
Approved drug: lidocaine (channel blocker, pore blocker; pIC50 3.3; rat; PMID 15148257)
batrachotoxin (activator, family selective; human)
veratridine (activator, family selective; human)
μ-conotoxin KIIIA (channel blocker, binding; pKd 6.5; rat; PMID 17724025)
ABBV-318 (channel blocker, inhibition; pIC50 5.6; human; PMID 35436748)
ANP-230 (channel blocker; pIC50 5.2; human; At resting state; PMID 38776832)
C4Pen (channel blocker, inhibition; pIC50 7.1; human)
Cd2+ (channel blocker, pore blocker; pIC50 3.0; human; PMID 7720699)
GNE-616 (channel blocker, inhibition; pKd 7.5; rat; PMID 30943032)
GNE-616 (channel blocker, inhibition, selective; pKd 9.4; human; PMID 30943032)
GNE-616 (channel blocker, inhibition, selective; pKi 9.1; human; PMID 30943032)
PF-04856264 (channel blocker, family selective; pIC50 7.6; human; PMID 23818614)
PF-05089771 (channel blocker, family selective; pIC50 7.5-8.0; human; PMID 32193331, 27050761)
XEN907 (channel blocker, inhibition; pIC50 8.5; human; PMID 21570288)
cannabigerol (channel blocker; pIC50 5.3; human; PMID 35297036)
cannabigerol (channel blocker; pIC50 4.7; human; PMID 35297036)
cannabinol (channel blocker; pIC50 4.5; human; PMID 38263462)
cannabinol (channel blocker; pIC50 5.0; human; PMID 38263462)
pyrrolopyrimidine 48 [PMID: 22318156] (channel blocker, inhibition; pIC50 7.0; human; PMID 22318156)
saxitoxin (channel blocker, pore blocker, family selective; pIC50 6.2; human; PMID 23077250)
tetrodotoxin (channel blocker, pore blocker; pIC50 8.4; rat; PMID 9169448)
tetrodotoxin (channel blocker, pore blocker, family selective; pIC50 7.6; human; PMID 7720699)
vixotrigine (channel blocker, inhibition; pIC50 5.2; human; PMID 33298520)
N-Me-aminopyrimidinone 9 (gating inhibitor, inhibition; pIC50 7.1; human; PMID 22209205)
PF‐06526290 (gating inhibitor, inhibition; pEC50 9.6; human; PMID 29791744)
AM-6120 (inhibitor, inhibition, selective; pIC50 9.1; human; PMID 30346167)
AM-6120 (inhibitor, inhibition; pIC50 8.3; mouse; PMID 30346167)
DS-1971a (inhibitor, inhibition, selective; pIC50 7.6; human; PMID 32392056)
DS-1971a (inhibitor, inhibition; pIC50 7.6; mouse; PMID 32392056)
GNE-131 (inhibitor, binding; pIC50 8.0; human; PMID 29737846)
GNE-131 (inhibitor, inhibition; pIC50 8.5; human; PMID 29737846)
funapide (inhibitor, inhibition; pIC50 7.3; human; PMID 31012583)